A drug group

Class
* Antineoplastic

Name of this drug group: Antimetabolite
KEGG drug group DG02018

Members
* Folic acid analog
* DG01930  Dihydrofolate reductase inhibitor
* DG00681  Methotrexate
* D00142  Methotrexate (JP19/USP/INN)  <JP/US>
* D02115  Methotrexate sodium  <US>
* D05589  Pralatrexate (JAN/USAN/INN)  <JP/US>
* DG01013  Trimetrexate
* D06238  Trimetrexate (USAN/INN)
* D06239  Trimetrexate glucuronate (USAN)
* D03942  Edatrexate (USAN/INN)
* D02527  Aminopterin sodium (INN)
* D01064  Raltitrexed (JAN/USAN/INN)
* DG00682  Pemetrexed
* D07472  Pemetrexed (INN)  <US>
* D03828  Pemetrexed disodium (USAN)  <US>
* D06503  Pemetrexed sodium hydrate (JAN)  <JP/US>
* D10596  Pemetrexed sodium hemipentahydrate (JAN)  <JP/US>
* D11352  Pemetrexed tromethamine (USAN)
* D13147  Pemetrexed dipotassium heptahydrate  <US>
* D04766  Lometrexol sodium (USAN)
* D05400  Pelitrexol (USAN/INN)
* D05999  Talotrexin ammonium (USAN)
* D10803  Plevitrexed (INN)
* Nucleic acid derivative, antineoplastic
* DG01439  Arabinofuranosyl type antineoplastic
* DG00685  Fludarabine
* D07966  Fludarabine (INN)
* D01907  Fludarabine phosphate (JAN/USP)  <JP/US>
* D03546  Clofarabine (JAN/USAN/INN)  <JP/US>
* D05134  Nelarabine (JAN/USAN/INN); Nelzarabine (USAN)  <JP/US>
* DG00686  Cytarabine
* D00168  Cytarabine (JP19/USP/INN)  <JP/US>
* D03046  Cytarabine ocfosfate hydrate (JAN)  <JP>
* D03637  Cytarabine hydrochloride (USAN)
* DG00688  Gemcitabine
* D02368  Gemcitabine (USAN/INN)
* D01155  Gemcitabine hydrochloride (JAN/USP)  <JP/US>
* D10222  Gemcitabine elaidate (USAN/INN)
* D03665  Decitabine (USAN/INN)  <US>
* D01633  Enocitabine (JAN/INN)  <JP>
* DG03244  Fostroxacitabine
* D12451  Fostroxacitabine bralpamide (USAN/INN)
* D12452  Fostroxacitabine bralpamide hydrochloride (USAN)
* D01651  Ancitabine hydrochloride (JAN)
* D04134  Fazarabine (USAN/INN)
* D04233  Flurocitabine (USAN/INN)
* D06100  Tezacitabine (USAN)
* D06221  Triciribine phosphate (USAN)
* D06255  Troxacitabine (USAN/INN)
* D09712  Elacytarabine (USAN/INN)
* D09722  Sapacitabine (USAN/INN)
* D12387  Fosgemcitabine palabenamide (USAN/INN)
* DG01935  Fluoropyrimidine antineoplastic
* DG00687  Fluorouracil
* D00584  Fluorouracil (JP19/USP/INN)  <JP/US>
* D07974  Fluorouracil sodium salt
* D01244  Tegafur (JP19/USAN/INN)
* D01784  Carmofur (JP19/INN)
* D01223  Capecitabine (JAN/USP/INN)  <JP/US>
* D04197  Floxuridine (USP/INN)  <US>
* D01309  Doxifluridine (JP19/INN)  <JP>
* D12388  Fosifloxuridine nafalbenamide
* DG00683  Mercaptopurine
* D04931  Mercaptopurine (INN)
* D00161  Mercaptopurine (USP); Mercaptopurine hydrate (JP19)  <JP/US>
* DG00684  Tioguanine
* D08603  Tioguanine (INN)
* D06109  Thioguanine (USP)  <US>
* D01370  Cladribine (JAN/USP/INN)  <JP/US>
* D00155  Pentostatin (JAN/USAN/INN)  <US>
* D01678  Thioinosine (JAN); 6-Mercaptopurine riboside (JAN)
